Recent contributions from former Lars’ PhD students
Looking At the Past and Heading to the Future: Meeting Summary of the 6th European Workshop on Plant Chromatin 2019 in Cologne, Germany. Jordi Moreno-Romero, et al. Front Plant Sci. 2019;10:1795. PMC7018704, F2

Overview of recent contributions from former Lars’ PhD students. (A) Dark-induced senescence causes localized changes in DNA methylation in Arabidopsis. Senescence was induced by covering individual Arabidopsis leaves. The yellowing of the covered-senescent leaves was accompanied by changes in the expression of transposable elements that depending on the TE family can be unaltered, up- or downregulated. Moreover, GO and pathway categories related with the maintenance of chromatin structure were enriched among the downregulated genes (for the complete analysis see ). Overall, the global DNA methylation landscape of the senescent leaves remained remarkably stable with only few localized DNA methylation changes detected, particularly in the CHH context (B) Working model for the UBP12/13-mediated gene repression. PRC2 causes silencing via deposition of H3K27me3, which in the majority of the cases is dependent on PRC1. However, by a mechanisms that remain to be resolved the product of PRC1 activity, H2Aub1, also creates an unstable state in which genes can be rapidly reactivated in response to a stimulus. Stable repression requires removal of H2Aub1 by LHP1-interacting UBP12/13. Figure courtesy of (A) M. Trejo, designed of Paulina Velasco, and (B) L. Kralemann.
